A KEGG ortholog group

Reactions catalysed:
- D-Glucose + Quinone <=> D-Glucono-1,5-lactone + Hydroquinone (R00305)

Pathways:
- Pentose phosphate pathway (map00030)
- Metabolic pathways (map01100)
- Biosynthesis of secondary metabolites (map01110)

Functional classification:
- Enzymes > 1. Oxidoreductases > 1.1  Acting on the CH-OH group of donors > 1.1.5  With a quinone or similar compound as acceptor > 1.1.5.9  glucose 1-dehydrogenase (FAD, quinone)

Name of this ortholog: glucose dehydrogenase
KEGG ortholog K19813
Symbol: gdh
EC: 1.1.5.9

Cross-references:
- COG: COG2303
- GO: 0004344

References:
- Inose K et al. Cloning and expression of the gene encoding catalytic subunit of thermostable glucose dehydrogenase from Burkholderia cepacia in Escherichia coli. Biochim Biophys Acta 1645:133-8 (2003) doi:10.1016/S1570-9639(02)00534-4
